Pyrimidine metabolism in Homo sapiens
Subsystem of Cardiac mitochondrion model, a genome-scale metabolic model of Homo sapiens. It holds 2 reactions.
The model file names no subsystems; reactions are grouped by the subsystem or pathway that their identifiers have in BiGG, VMH, KEGG or MetaCyc, so a group may be only a fragment of its pathway.

- DUTP C9H11N2O14P3 + H2O → DUMP C9H11N2O8P + H+ + Diphosphate in the mitochondrion. DUTP diphosphatase (EC 3.6.1.-, 3.6.1.23, 3.6.1.9), no gene assigned.
- ATP C10H12N5O13P3 + Thymidine C10H14N2O5 → ADP C10H12N5O10P2 + DTMP C10H13N2O8P + H+ in the mitochondrion. Thymidine kinase (ATP:thymidine) (EC 2.7.1.145, 2.7.1.21), no gene assigned.